A KEGG ortholog group

Pathways
- Endocytosis (map04144)
- Necroptosis (map04217)

Functional classification
- KEGG Orthology (KO) > Brite Hierarchies > Protein families: genetic information processing > Membrane trafficking
- KEGG Orthology (KO) > Brite Hierarchies > Protein families: signaling and cellular processes > Exosome
- Membrane trafficking > Endosome - Lysosome transport > Endosomal sorting complexes required for transport (ESCRT) > ESCRT-III complex
- Exosome > Exosomal proteins > Exosomal proteins of haemopoietic cells  (B-cell, T-cell, DC-cell, reticulocyte, and mast cell)
- Exosome > Exosomal proteins > Exosomal proteins of other body fluids (saliva and urine)
- Exosome > Exosomal proteins > Exosomal proteins of colorectal cancer cells

Name of this ortholog: charged multivesicular body protein 2A
KEGG ortholog K12191
Symbol: CHMP2A

Genes in model organisms
- Homo sapiens (human): CHMP2A
- Mus musculus (house mouse): Chmp2a
- Drosophila melanogaster (fruit fly): Vps2
- Caenorhabditis elegans (nematode): vps-2
- Saccharomyces cerevisiae (budding yeast): DID4
- Arabidopsis thaliana (thale cress): VPS2.1, VPS2.2
- Rattus norvegicus (rat): Chmp2a
- Danio rerio (zebrafish): chmp2a
- Schizosaccharomyces pombe (fission yeast): did4
- Oryza sativa japonica (Japanese rice): 4333538, 4342791, 4351205

References
- Martin-Serrano J et al. Divergent retroviral late-budding domains recruit vacuolar protein sorting factors by using alternative adaptor proteins. Proc Natl Acad Sci U S A 100:12414-9 (2003) doi:10.1073/pnas.2133846100
